D-glyceroyl-CoA (cpd45913) in ModelSEED biochemistry

formula C24H36N7O19P3S, charge -4, mass 851.565; SMILES CC(C)(COP(=O)([O-])OP(=O)([O-])OC[C@H]1O[C@@H](n2cnc3c(N)ncnc32)[C@H](O)[C@@H]1OP(=O)([O-])[O-])[C@@H](O)C(=O)NCCC(=O)NCCSC(=O)[C@H](O)CO; InChIKey KITNIIFVURZODI-AGCMQPJKSA-J

Synonyms: (R)-glyceroyl-CoA

MetaCyc CPD-22292

Formed in:
- Acetyl-CoA + 2-deoxy-3-dehydro-D-ribonate <=> Acetoacetate + D-glyceroyl-CoA (rxn57800)
Consumed in:
- H2O + D-glyceroyl-CoA => CoA + H+ + Glycerate (rxn59501)